Category: Spastic Paraplegia, Hereditary
Organism: Homo sapiens
Source: DisGeNet, disease

Members (76):
1. ADAR, AFG3L2, AIMP1, ALDH18A1, ALS2, AMPD2, AP4B1, AP4E1, AP4M1, AP4S1, AP5Z1, ARL6IP1, ARSI, ATL1, B4GALNT1, BSCL2, C19orf12, CCT5, CDK16, CYP2U1, CYP7B1, DDHD1, DDHD2, DSTYK, ENTPD1, ERLIN2, FA2H, GAD1, GBA2, GJC2, HSPD1, KIDINS220, KIF1A, KIF1C, KIF5A, L1CAM, MARS1, MARS2, MFN2, MTPAP, NIPA1, NKX6-2, NT5C2, OPA3, PCDH12, PGAP1, PLP1, PNPLA6, POLR3A, PQBP1
2. PSEN1, REEP1, REEP2, RTN2, SACS, SERAC1, SLC16A2, SLC25A46, SLC33A1, SPART, SPAST, SPG11, SPG21, SPG7, TECPR2, TFG, TUBB4A, USP8, VAMP1, VPS37A, WASHC5, WDR45B, WDR48, ZEB2, ZFYVE26, ZFYVE27